(2E)-enoyl-carnitines

SwissLipids class SLM:000508869.
Parent class: Fatty acyl-carnitines
Formula: C10H16NO4R
SMILES: C([C@@H](CC([O-])=O)OC(=O)/C=C/*)[N+](C)(C)C
ChEBI: CHEBI:133450
Lipid structures in the class: 1